Possible Homo sapiens genes, matched automatically to the figure's text: CTNNB1, SPOP, KLHL40
Possible Mus musculus genes, matched automatically to the figure's text: Ctnnb1, Spop, Klhl40

Caption: (A) Various differentiation programs are initiated by the ubiquitylation and degradation of transcriptions factors that are targeted by the indicated CUL3-based ubiquitin ligases. Myogenic differentiation is initiated by CRL3KLHL40 mediated degradation of DP1, neurogenic differentiation by the CRL3BTBD6A dependent ubiquitylation of PLZF, osteoblast differentiation by CRL3KEAP1 mediated degradation of NRF2 and of adipogenic differentiation by the CRL3KEAP1 ubiquitylation of CHOP and its subsequent degradation by the 26S proteasome.(B) The commitment and differentiation of MSCs towards a myogenic, neurogenic, osteogenic or adipogenic cell fate depend on a variety of signaling and transcription factor pathways controlled by CUL3-based ubiquitin ligases. Indian Hedgehog (IHH) pathway is essential for bone development. It regulates gene expression necessary for chondrogenesis and osteogenesis via the GLI family of transcription factors. GLI3R is a repressor of IHH signaling, which is ubiquitylated by CRL3SPOP and subsequently degraded by the 26S proteasome. WNT signaling plays an essential role in cell fate determination, proliferation, and differentiation. CRL3KLHL12 mediated degradation of DSH blocks the WNT pathway inhibiting osteogenesis. Retinoic acid (RA) influences cell differentiation, proliferation and apoptosis via expression of specific target genes. The transcription of target genes is a complex process requiring RA, nuclear receptors (RARs) as well as several coregulators such as SRC-3. In response to RA, SRC-3 is degraded in a CRL3SPOP dependent manner.
Paper: Cullin 3-based ubiquitin ligases as master regulators of mammalian cell differentiation. Wolfgang Dubiel, et al. Trends Biochem Sci. ;43(2):95-107. PMC5801050, F3
Pathway figure: Cullin 3-based ubiquitin ligases as master regulators of mammalian cell differentiation
